MdcY regulon
Sinorhizobium meliloti 1021, RegPrecise 3

Biological process: Malonate metabolism
Regulator family: GntR/Others
Regulator locus tag: SMa0160
Regulog: MdcY - Rhizobiales
Regulator type: Transcription factor
Size: 5 genes in 2 operons
Method: comparative genomics reconstruction; positions are relative to the first gene's start codon

Regulated operons:
- matP-matQ-matM-matA. Site: TTGTATACAA at -88 (score 5.2). Genes: matP (SMa0157): TRAP malonate transporter, periplasmic subunit; matQ (SMa0155): TRAP malonate transporter, small permease subunit; matM (SMa0151): TRAP malonate transporter, large permease subunit; matA (SMa0150): Malonyl-CoA decarboxylase (EC 4.1.1.9).
- mdcY. Site: TTGTATACAA at -50 (score 5.2). Genes: mdcY (SMa0160): Transcriptional regulator of malonate metabolism, GntR family.
